Pathway: urea degradation
Organism: Haloarcula marismortui (strain ATCC 43049 / DSM 3752 / JCM 8966 / VKM B-1809) (Halobacterium marismortui)

Class: Nitrogen metabolism

Sub-pathway: CO(2) and NH(3) from urea (urease route)
Step 1 of 1: Urease subunit gamma, gene ureA (pNG7125), UniProt Q75ZQ4, EC 3.5.1.5
  urea + 2 H2O + H(+) = hydrogencarbonate + 2 NH4(+) [RHEA:20557]
  Location: Cytoplasm
  Evidence for the pathway: by sequence model
Step 1 of 1: Urease subunit beta, gene ureB (pNG7123), UniProt Q75ZQ6, EC 3.5.1.5
  urea + 2 H2O + H(+) = hydrogencarbonate + 2 NH4(+) [RHEA:20557]
  Location: Cytoplasm
  Evidence for the pathway: by sequence model
Step 1 of 1: Urease subunit alpha, gene ureC (pNG7124), UniProt Q75ZQ5, EC 3.5.1.5
  urea + 2 H2O + H(+) = hydrogencarbonate + 2 NH4(+) [RHEA:20557]
  Cofactors: Ni cation
  Location: Cytoplasm
  Evidence for the pathway: by sequence model
